Type: chemical
Organism: Homo sapiens

Targets:
1. [this chemical] down-regulates the activity of HRH1 by chemical inhibition. PMID 18446005

Regulator: Carebastine
Identifier: CID:65820